Candidate Homo sapiens genes, from OCR of the figure and alias matching: JAK1, TYK2, JAK2, JAK3

Caption: JAK-STAT-SCOS cell model. In canonical JAK-STAT signaling, the binding of extracellular cytokines to their transmembrane receptors results in activation of the pathway in a JAK-mediated manner. Both JAK and cytokine receptors are transphosphorylated by JAKs in close proximity. Activated JAKs phosphorylate STATs, leading to STAT dimerization and eventual translocation into cell nucleus, where they regulate the expression of genes, including SOCS proteins that act as negative feedback inhibitors of JAK-STAT. In BN reconstruction, both BNrich and Ensemble removed all the negative feedback edges representing SOCS inhibition of JAK-STAK (edges in red), while Clipper retained around 1/3 of them. In addition, Clipper also removed some of the JAK-induced STAT phosphorylation (edges in purple). Proteins of the STAT family are present in homodimers or heterodimers. SOCS family can be merged in a single node.
Paper: Comparing Bayesian-Based Reconstruction Strategies in Topology-Based Pathway Enrichment Analysis. Yajunzi Wang, et al. Biomolecules. 2022 Jul;12(7):906. PMC9313337, F3
Pathway figure: Comparing Bayesian-Based Reconstruction Strategies in Topology-Based Pathway Enrichment Analysis
